Organism: Rattus norvegicus
Source: CORUM 5.0

Subunits:
- Dnaaf11
- Zmynd10

Complex: Lrrc6-Zmynd10 complex